Pathway: lipoprotein biosynthesis (diacylglyceryl transfer)
Organism: Streptococcus pneumoniae (strain P1031)

Class: Protein modification

Member: Phosphatidylglycerol--prolipoprotein diacylglyceryl transferase, gene lgt (SPP_1431), UniProt C1CLC0, EC 2.5.1.145
  L-cysteinyl-[prolipoprotein] + a 1,2-diacyl-sn-glycero-3-phospho-(1'-sn-glycerol) = an S-1,2-diacyl-sn-glyceryl-L-cysteinyl-[prolipoprotein] + sn-glycerol 1-phosphate + H(+) [RHEA:56712]
  Location: Cell membrane; Multi-pass membrane protein
  Function: Catalyzes the transfer of the diacylglyceryl group from phosphatidylglycerol to the sulfhydryl group of the N-terminal cysteine of a prolipoprotein, the first step in the formation of mature lipoproteins.
  Evidence for the pathway: by sequence model
